Relations of Homo sapiens PCDHA7 in Comparative Toxicogenomics Database, through Pathway Commons

PCDHA7 is affected by aflatoxin B1 [PMID 27153756]; amosite asbestos [PMID 29626692]; benzo[a]pyrene [PMID 32234424]; cadmium dichloride [PMID 26472689]; crocidolite asbestos [PMID 29626692]; urethane [PMID 28818685].